hsa-miR-6891-3p
Homo sapiens, miRTarBase

Content: experimentally tested microRNA to target interactions; genes are those of the organism named

Weak evidence from HITS-CLIP, PMID 19536157 (31):
ABL2, ARID3B, ATP2B4, CENPM, CFAP410, CLTC, FAM9C, GCK, HLCS, HMGCLL1, IGDCC3, LINC03040, LTB4R2, MED28, MRPL45, PARL, PCDH17, PLA2G2C, SHROOM4, SPA17, STX1B, TBC1D13, TMEM178B, TNFRSF1B, TNPO2,
TRIM35, TTLL11, TXNL1, URM1, VTI1A, ZSWIM9

Weak evidence from HITS-CLIP, PMID 23313552 (2):
TM4SF1, MRPL37

Weak evidence from HITS-CLIP, PMID 23824327 (39):
- AHCY (adenosylhomocysteinase)
- ATXN3 (ataxin 3)
- ATXN3L (ataxin 3 like)
- CAMK2N1 (calcium/calmodulin dependent protein kinase II inhibitor 1)
- CEP15 (centrosomal protein 15)
- CRK (CRK proto-oncogene, adaptor protein)
- CTNNA3 (catenin alpha 3)
- CXCL12 (C-X-C motif chemokine ligand 12)
- DAAM1 (dishevelled associated activator of morphogenesis 1)
- DNAJA1 (DnaJ heat shock protein family (Hsp40) member A1)
- DPH3 (diphthamide biosynthesis 3)
- DUSP10 (dual specificity phosphatase 10)
- GAN (gigaxonin)
- HMGB1 (high mobility group box 1)
- IFTAP (intraflagellar transport associated protein)
- LMAN1 (lectin, mannose binding 1)
- LRRC57 (leucine rich repeat containing 57)
- LYRM7 (LYR motif containing 7)
- MAGEB4 (MAGE family member B4)
- MCUR1 (mitochondrial calcium uniporter regulator 1)
- MGAT5 (alpha-1,6-mannosylglycoprotein 6-beta-N-acetylglucosaminyltransferase)
- NCR3LG1 (natural killer cell cytotoxicity receptor 3 ligand 1)
- NPR1 (natriuretic peptide receptor 1)
- PGM3 (phosphoglucomutase 3)
- PIWIL2 (piwi like RNA-mediated gene silencing 2)
- RBM25 (RNA binding motif protein 25)
- RCOR1 (REST corepressor 1)
- RSPH4A (radial spoke head component 4A)
- SLC6A20 (solute carrier family 6 member 20)
- SLFN12 (schlafen family member 12)
- SLFN12L (schlafen family member 12 like)
- SLX4 (SLX4 structure-specific endonuclease subunit)
- SMAD2 (SMAD family member 2)
- SMAD4 (SMAD family member 4)
- SZRD1 (SUZ RNA binding domain containing 1)
- VLDLR (very low density lipoprotein receptor)
- ZNF512B (zinc finger protein 512B)
- ZNF551 (zinc finger protein 551)
- ZSCAN22 (zinc finger and SCAN domain containing 22)

Weak evidence from HITS-CLIP, PMID 24906430 (2):
ABLIM1 ERBB2

Weak evidence from PAR-CLIP, PMID 20371350 (2):
- AKT3 (AKT serine/threonine kinase 3)
- GREM2 (gremlin 2, DAN family BMP antagonist)

Weak evidence from PAR-CLIP, PMID 21572407 (2):
CDC23 PEX2

Weak evidence from PAR-CLIP, PMID 22012620 (1):
- KCNN1 (potassium calcium-activated channel subfamily N member 1)

Weak evidence from PAR-CLIP, PMID 23592263 (4):
- AUTS8 (Autism, susceptibility to, 8)
- DHX33 (DEAH-box helicase 33)
- LIMA1 (LIM domain and actin binding 1)
- MIDN (midnolin)

Weak evidence from PAR-CLIP, PMID 26701625 (1):
- WASF2 (WASP family member 2)

Weak evidence from PAR-CLIP, PMID 27292025 (1):
- BSND (barttin CLCNK type accessory subunit beta)
